thiamine biosynthesis
Organism: Saccharomyces cerevisiae S288C
Type: Gene Ontology causal activity model
Gene products: PHO3, THI13, THI20, THI21, THI4, THI6, THI80

Activities:
1. cysteine-dependent adenosine diphosphate thiazole synthase activity, enabled by THI4 [automatically integrated combinatorial: GO_REF:0000123]
   glycine zwitterion + NAD(1-) => ADP-5-ethyl-4-methylthiazole-2-carboxylate(3-) + nicotinamide [GO_REF:0000123]
   occurs in: cytosol [GO_REF:0000123]
   part of: thiamine biosynthetic process [GO_REF:0000123]
   provides input for step 2 (THI4 activity) [automatically integrated combinatorial: GO_REF:0000123]
2. activity of THI4 [direct assay: PMID 22031445]
   ADP-5-ethyl-4-methylthiazole-2-carboxylate(3-) + water => hydron + carbon dioxide + adenosine 5'-monophosphate(2-) + 4-methyl-5-(2-phosphonatooxyethyl)thiazole(2-) [GO_REF:0000123]
   occurs in: cytosol [GO_REF:0000123]
   part of: thiamine biosynthetic process [GO_REF:0000123]
   provides input for step 8 (THI6 thiamine-phosphate diphosphorylase activity) [automatically integrated combinatorial: GO_REF:0000123]
3. 4-amino-5-hydroxymethyl-2-methylpyrimidine phosphate synthase activity from histidine and PLP, enabled by THI13 [automatically integrated combinatorial: GO_REF:0000123]
   L-histidine zwitterion + pyridoxal 5'-phosphate(2-) => 4-amino-5-hydroxymethyl-2-methylpyrimidine [GO_REF:0000123]
   occurs in: cytosol [GO_REF:0000123]
   part of: thiamine biosynthetic process [GO_REF:0000123]
   provides input for step 5 (THI20 hydroxymethylpyrimidine kinase activity) [automatically integrated combinatorial: GO_REF:0000123]; step 4 (THI21 hydroxymethylpyrimidine kinase activity) [automatically integrated combinatorial: GO_REF:0000123]
4. hydroxymethylpyrimidine kinase activity, enabled by THI21 [automatically integrated combinatorial: GO_REF:0000123]
   4-amino-5-hydroxymethyl-2-methylpyrimidine + ATP(4-) => 4-amino-2-methyl-5-phosphonatooxymethylpyrimidine(2-) + ADP(3-) + hydron [GO_REF:0000123]
   occurs in: cytosol [GO_REF:0000123]
   part of: thiamine biosynthetic process [GO_REF:0000123]
   provides input for step 7 (THI20 phosphomethylpyrimidine kinase activity) [automatically integrated combinatorial: GO_REF:0000123]; step 6 (THI21 phosphomethylpyrimidine kinase activity) [automatically integrated combinatorial: GO_REF:0000123]
5. hydroxymethylpyrimidine kinase activity, enabled by THI20 [automatically integrated combinatorial: GO_REF:0000123]
   4-amino-5-hydroxymethyl-2-methylpyrimidine + ATP(4-) => hydron + ADP(3-) + 4-amino-2-methyl-5-phosphonatooxymethylpyrimidine(2-) [GO_REF:0000123]
   occurs in: cytosol [GO_REF:0000123]
   part of: thiamine biosynthetic process [GO_REF:0000123]
   provides input for step 7 (THI20 phosphomethylpyrimidine kinase activity) [automatically integrated combinatorial: GO_REF:0000123]; step 6 (THI21 phosphomethylpyrimidine kinase activity) [automatically integrated combinatorial: GO_REF:0000123]
6. phosphomethylpyrimidine kinase activity, enabled by THI21 [automatically integrated combinatorial: GO_REF:0000123]
   4-amino-2-methyl-5-phosphonatooxymethylpyrimidine(2-) + ATP(4-) => 4-amino-2-methyl-5-diphosphonatooxymethylpyrimidine(3-) + ADP(3-) [GO_REF:0000123]
   occurs in: cytosol [GO_REF:0000123]
   part of: thiamine biosynthetic process [GO_REF:0000123]
   provides input for step 8 (THI6 thiamine-phosphate diphosphorylase activity) [automatically integrated combinatorial: GO_REF:0000123]
7. phosphomethylpyrimidine kinase activity, enabled by THI20 [automatically integrated combinatorial: GO_REF:0000123]
   ATP(4-) + 4-amino-2-methyl-5-phosphonatooxymethylpyrimidine(2-) => ADP(3-) + 4-amino-2-methyl-5-diphosphonatooxymethylpyrimidine(3-) [GO_REF:0000123]
   occurs in: cytosol [GO_REF:0000123]
   part of: thiamine biosynthetic process [GO_REF:0000123]
   provides input for step 8 (THI6 thiamine-phosphate diphosphorylase activity) [automatically integrated combinatorial: GO_REF:0000123]
8. thiamine-phosphate diphosphorylase activity, enabled by THI6 [automatically integrated combinatorial: GO_REF:0000123]
   hydron + 4-amino-2-methyl-5-diphosphonatooxymethylpyrimidine(3-) + 4-methyl-5-(2-phosphonatooxyethyl)thiazole(2-) => diphosphoric acid + thiamine(1+) monophosphate(2-) [GO_REF:0000123]
   occurs in: cytosol [GO_REF:0000123]
   part of: thiamine biosynthetic process [GO_REF:0000123]
   provides input for step 9 (PHO3 thiamine phosphate phosphatase activity) [automatically integrated combinatorial: GO_REF:0000123]
9. thiamine phosphate phosphatase activity, enabled by PHO3 [direct assay: PMID 2665373]
   water + thiamine(1+) monophosphate(2-) => thiamine(1+) + hydrogenphosphate [GO_REF:0000123]
   occurs in: cytosol [GO_REF:0000123]
   part of: thiamine biosynthetic process [GO_REF:0000123]
   provides input for step 10 (THI80 thiamine diphosphokinase activity) [automatically integrated combinatorial: GO_REF:0000123]
10. thiamine diphosphokinase activity, enabled by THI80 [automatically integrated combinatorial: GO_REF:0000123]
   thiamine(1+) + ATP(4-) => hydron + adenosine 5'-monophosphate(2-) + thiamine(1+) diphosphate(3-) [GO_REF:0000123]
   occurs in: cytosol [GO_REF:0000123]
   part of: thiamine biosynthetic process [GO_REF:0000123]